sodium arsenite (part 18 of 66)
Homo sapiens, Comparative Toxicogenomics Database, MeSH C017947

- [sodium arsenite co-treated with dimethylarsine analog co-treated with methylarsine analog] affects the expression of DDB2 mRNA (PMID 25873331)
- [sodium arsenite co-treated with monomethylarsonic acid co-treated with Cacodylic Acid] affects the expression of DDB2 mRNA (PMID 23192986)
- [[sodium arsenite results in increased abundance of Arsenic] co-treated with [manganese chloride results in increased abundance of Manganese]] results in decreased expression of DDB2 mRNA (PMID 39836092)
- [sodium arsenite results in increased abundance of Arsenic] which results in decreased expression of DDB2 mRNA (PMID 39836092)
- [[sodium arsenite results in increased abundance of Arsenic] co-treated with [manganese chloride results in increased abundance of Manganese]] results in decreased expression of DDHD2 mRNA (PMID 39836092)
- [sodium arsenite results in increased abundance of Arsenic] which results in decreased expression of DDHD2 mRNA (PMID 39836092)
- 7-methyl-5-(1-((3-(trifluoromethyl)phenyl)acetyl)-2,3-dihydro-1H-indol-5-yl)-7H-pyrrolo(2,3-d)pyrimidin-4-amine inhibits the reaction [sodium arsenite results in increased expression of DDIT3 protein] (PMID 32506763)
- Acetylcysteine inhibits the reaction [sodium arsenite results in increased expression of DDIT3 protein] (PMID 32506763)
- DDIT3 protein affects the reaction [sodium arsenite results in increased expression of TNFRSF10B mRNA] (PMID 32506763)
- DDIT3 protein affects the reaction [sodium arsenite results in increased expression of TNFRSF10B protein] (PMID 32506763)
- HSPA5 protein affects the reaction [sodium arsenite results in increased expression of DDIT3 protein] (PMID 33241020)
- NFE2L2 protein affects the reaction [sodium arsenite results in decreased expression of DDIT3 protein] (PMID 33261869)
- oxymatrine inhibits the reaction [sodium arsenite results in increased expression of DDIT3 protein] (PMID 33241020)
- oxymatrine promotes the reaction [sodium arsenite results in increased expression of DDIT3 mRNA] (PMID 33241020)
- [sodium arsenite results in increased abundance of arsenite] which results in increased expression of DDIT3 protein (PMID 38630284)
- DDX1 protein affects the reaction [sodium arsenite results in decreased expression of DDX3X mRNA] (PMID 38096740)
- DDX1 protein affects the reaction [sodium arsenite results in decreased expression of FMR1 mRNA] (PMID 38096740)
- DDX1 protein affects the reaction [sodium arsenite results in decreased expression of FXR1 mRNA] (PMID 38096740)
- DDX1 protein affects the reaction [sodium arsenite results in decreased expression of OXSR1 mRNA] (PMID 38096740)
- DDX1 protein affects the reaction [sodium arsenite results in decreased expression of TARDBP mRNA] (PMID 38096740)
- DDX1 protein affects the reaction [sodium arsenite results in increased expression of PSEN1 mRNA] (PMID 38096740)
- DDX1 protein affects the reaction [sodium arsenite results in increased expression of TAF15 mRNA] (PMID 38096740)
- DDX1 protein affects the susceptibility to sodium arsenite (PMID 38096740)
- sodium arsenite promotes the reaction [DDX1 protein binds to DDX3X mRNA] (PMID 38096740)
- sodium arsenite promotes the reaction [DDX1 protein binds to FMR1 mRNA] (PMID 38096740)
- sodium arsenite promotes the reaction [DDX1 protein binds to FXR1 mRNA] (PMID 38096740)
- sodium arsenite promotes the reaction [DDX1 protein binds to OXSR1 mRNA] (PMID 38096740)
- sodium arsenite promotes the reaction [DDX1 protein binds to PSEN1 mRNA] (PMID 38096740)
- sodium arsenite promotes the reaction [DDX1 protein binds to STAU2 mRNA] (PMID 38096740)
- sodium arsenite promotes the reaction [DDX1 protein binds to TAF15 mRNA] (PMID 38096740)
- sodium arsenite promotes the reaction [DDX1 protein binds to TARDBP mRNA] (PMID 38096740)
- [[sodium arsenite results in increased abundance of Arsenic] co-treated with [manganese chloride results in increased abundance of Manganese]] results in increased expression of DDX10 mRNA (PMID 39836092)
- [sodium arsenite results in increased abundance of Arsenic] which results in increased expression of DDX10 mRNA (PMID 39836092)
- [sodium arsenite results in increased abundance of Arsenic] which results in increased expression of DDX21 mRNA (PMID 39836092)
- [sodium arsenite results in increased abundance of Arsenic] which results in increased expression of DDX31 mRNA (PMID 39836092)
- DDX3X protein mutant form inhibits the reaction [sodium arsenite affects the activity of DDX3X protein] (PMID 27058758)
- [sodium arsenite results in increased abundance of Arsenic] which results in increased expression of DDX42 protein (PMID 35072517)
- [[sodium arsenite results in increased abundance of Arsenic] co-treated with [manganese chloride results in increased abundance of Manganese]] results in increased expression of DDX55 mRNA (PMID 39836092)
- [[sodium arsenite results in increased abundance of Arsenic] co-treated with [manganese chloride results in increased abundance of Manganese]] results in increased expression of DDX56 mRNA (PMID 39836092)
- [sodium arsenite results in increased abundance of Arsenic] which results in increased expression of DDX56 mRNA (PMID 39836092)
- [[sodium arsenite results in increased abundance of Arsenic] co-treated with [manganese chloride results in increased abundance of Manganese]] results in decreased expression of DECR2 mRNA (PMID 39836092)
- [sodium arsenite results in increased abundance of Arsenic] which results in decreased expression of DENND2A mRNA (PMID 39836092)
- [[sodium arsenite results in increased abundance of Arsenic] co-treated with [manganese chloride results in increased abundance of Manganese]] results in decreased expression of DENND3 mRNA (PMID 39836092)
- [sodium arsenite results in increased abundance of Arsenic] which results in decreased expression of DENND3 mRNA (PMID 39836092)
- [[sodium arsenite results in increased abundance of Arsenic] co-treated with [manganese chloride results in increased abundance of Manganese]] results in increased expression of DENND4A mRNA (PMID 39836092)
- [sodium arsenite results in increased abundance of Arsenic] which results in decreased expression of DENND4C mRNA (PMID 39836092)
- [[sodium arsenite results in increased abundance of Arsenic] co-treated with [manganese chloride results in increased abundance of Manganese]] results in decreased expression of DENND5A mRNA (PMID 39836092)
- [sodium arsenite results in increased abundance of Arsenic] which results in decreased expression of DENND5A mRNA (PMID 39836092)
- [[sodium arsenite results in increased abundance of Arsenic] co-treated with [manganese chloride results in increased abundance of Manganese]] results in decreased expression of DENND5B mRNA (PMID 39836092)
- [sodium arsenite results in increased abundance of Arsenic] which results in decreased expression of DENND5B mRNA (PMID 39836092)
- [[sodium arsenite results in increased abundance of Arsenic] co-treated with [manganese chloride results in increased abundance of Manganese]] results in decreased expression of DENND6A mRNA (PMID 39836092)
- [sodium arsenite results in increased abundance of Arsenic] which results in decreased expression of DENND6A mRNA (PMID 39836092)
- [[sodium arsenite results in increased abundance of Arsenic] co-treated with [manganese chloride results in increased abundance of Manganese]] results in decreased expression of DEPDC7 mRNA (PMID 39836092)
- [sodium arsenite results in increased abundance of Arsenic] which results in decreased expression of DEPDC7 mRNA (PMID 39836092)
- [sodium arsenite results in increased abundance of Arsenic] which results in increased expression of DFFA mRNA (PMID 39836092)
- [[sodium arsenite results in increased abundance of Arsenic] co-treated with [manganese chloride results in increased abundance of Manganese]] results in decreased expression of DGAT2 mRNA (PMID 39836092)
- [[sodium arsenite results in increased abundance of Arsenic] co-treated with [manganese chloride results in increased abundance of Manganese]] results in decreased expression of DGCR6 mRNA (PMID 39836092)
- [[sodium arsenite results in increased abundance of Arsenic] co-treated with [manganese chloride results in increased abundance of Manganese]] results in decreased expression of DGCR8 mRNA (PMID 39836092)
- [sodium arsenite results in increased abundance of Arsenic] which results in decreased expression of DGCR8 mRNA (PMID 39836092)
- [sodium arsenite results in increased abundance of Arsenic] which results in increased expression of DGKE mRNA (PMID 39836092)
- [sodium arsenite results in increased abundance of Arsenic] which results in decreased expression of DGKZ mRNA (PMID 39836092)
- [sodium arsenite results in increased abundance of Arsenic] which results in decreased expression of DHCR24 mRNA (PMID 39836092)
- [sodium arsenite results in increased abundance of Arsenic] which results in decreased expression of DHCR7 mRNA (PMID 39836092)
- [sodium arsenite results in increased abundance of Arsenic] which results in increased expression of DHFR2 mRNA (PMID 39836092)
- [[sodium arsenite results in increased abundance of Arsenic] co-treated with [manganese chloride results in increased abundance of Manganese]] results in increased expression of DHODH mRNA (PMID 39836092)
- [[sodium arsenite results in increased abundance of Arsenic] co-treated with [manganese chloride results in increased abundance of Manganese]] results in decreased expression of DHRS11 mRNA (PMID 39836092)
- [sodium arsenite results in increased abundance of Arsenic] which results in decreased expression of DHRS11 mRNA (PMID 39836092)
- [sodium arsenite results in increased abundance of arsenite] which results in decreased expression of DHRS11 mRNA (PMID 38630284)
- [[sodium arsenite results in increased abundance of Arsenic] co-treated with [manganese chloride results in increased abundance of Manganese]] results in increased expression of DHRS2 mRNA (PMID 39836092)
- [sodium arsenite results in increased abundance of Arsenic] which results in increased expression of DHRS2 mRNA (PMID 39836092)
- [sodium arsenite results in increased abundance of arsenite] which results in increased expression of DHRS2 mRNA (PMID 23487506)
- sodium arsenite results in increased expression of and affects the splicing of DHRS2 mRNA (PMID 25879800)
- [[sodium arsenite results in increased abundance of Arsenic] co-treated with [manganese chloride results in increased abundance of Manganese]] results in increased expression of DHRS7 mRNA (PMID 39836092)
- [sodium arsenite results in increased abundance of Arsenic] which results in increased expression of DHRS7 mRNA (PMID 39836092)
- [sodium arsenite results in increased abundance of Arsenic] which results in decreased expression of DHRS7B mRNA (PMID 39836092)
- [sodium arsenite results in increased abundance of arsenite] which results in decreased expression of DHRS9 mRNA (PMID 32076005)
- [sodium arsenite co-treated with lead acetate] results in increased expression of DHTKD1 protein (PMID 38072110)
- [sodium arsenite results in increased abundance of Arsenic] which results in decreased expression of DHTKD1 mRNA (PMID 39836092)
- sodium arsenite promotes the reaction [DHX15 protein binds to Ribonucleotides] (PMID 30528433)
- sodium arsenite results in decreased expression of and results in increased activity of DHX29 protein (PMID 30528433)
- [[sodium arsenite results in increased abundance of Arsenic] co-treated with [manganese chloride results in increased abundance of Manganese]] results in decreased expression of DHX35 mRNA (PMID 39836092)
- [sodium arsenite results in increased abundance of Arsenic] which results in decreased expression of DHX35 mRNA (PMID 39836092)
- [[sodium arsenite results in increased abundance of Arsenic] co-treated with [manganese chloride results in increased abundance of Manganese]] results in increased expression of DHX36 mRNA (PMID 39836092)
- sodium arsenite results in decreased expression of and results in increased activity of DHX57 protein (PMID 30528433)
- [sodium arsenite results in increased abundance of Arsenic] which results in increased expression of DHX57 mRNA (PMID 39836092)
- [[sodium arsenite results in increased abundance of Arsenic] co-treated with [manganese chloride results in increased abundance of Manganese]] results in increased expression of DIABLO mRNA (PMID 39836092)
- [sodium arsenite results in increased abundance of Arsenic] which results in decreased expression of DIAPH1 mRNA (PMID 39836092)
- DICER1 protein promotes the reaction [sodium arsenite results in increased cleavage of TRA-CGC3-1] (PMID 30442959)
- [[sodium arsenite results in increased abundance of Arsenic] co-treated with [manganese chloride results in increased abundance of Manganese]] results in increased expression of DIMT1 mRNA (PMID 39836092)
- [sodium arsenite results in increased abundance of Arsenic] which results in increased expression of DIMT1 mRNA (PMID 39836092)
- [[sodium arsenite results in increased abundance of Arsenic] co-treated with [manganese chloride results in increased abundance of Manganese]] results in decreased expression of DIPK1A mRNA (PMID 39836092)
- [sodium arsenite results in increased abundance of Arsenic] which results in decreased expression of DIPK1A mRNA (PMID 39836092)
- [sodium arsenite co-treated with Tretinoin] results in decreased expression of DKC1 protein (PMID 39571964)
- [sodium arsenite results in increased abundance of Arsenic] which results in decreased expression of DKK1 mRNA (PMID 39836092)
- [[sodium arsenite results in increased abundance of Arsenic] co-treated with [manganese chloride results in increased abundance of Manganese]] results in decreased expression of DKK3 mRNA (PMID 39836092)
- [sodium arsenite results in increased abundance of Arsenic] which results in decreased expression of DKK3 mRNA (PMID 39836092)
- [sodium arsenite results in increased abundance of Arsenic] which results in decreased expression of DLC1 mRNA (PMID 39836092)
- [[sodium arsenite results in increased abundance of Arsenic] co-treated with [manganese chloride results in increased abundance of Manganese]] results in decreased expression of DLG3 mRNA (PMID 39836092)
- [sodium arsenite results in increased abundance of Arsenic] which results in decreased expression of DLG3 mRNA (PMID 39836092)
- [sodium arsenite results in increased abundance of Arsenic] which results in decreased expression of DLGAP4 mRNA (PMID 39836092)
- [sodium arsenite results in increased abundance of Arsenic] which results in decreased expression of DLST mRNA (PMID 39836092)
- [[sodium arsenite results in increased abundance of Arsenic] co-treated with [manganese chloride results in increased abundance of Manganese]] results in decreased expression of DLX2 mRNA (PMID 39836092)
- TP53 protein promotes the reaction [sodium arsenite results in increased expression of DLX2 mRNA] (PMID 16966095)
- [sodium arsenite results in increased abundance of Arsenic] which results in increased expression of DLX4 mRNA (PMID 39836092)
- [[sodium arsenite results in increased abundance of Arsenic] co-treated with [manganese chloride results in increased abundance of Manganese]] results in decreased expression of DMAC2L mRNA (PMID 39836092)
- [sodium arsenite results in increased abundance of Arsenic] which results in increased expression of DMD mRNA (PMID 39836092)
- [[sodium arsenite results in increased abundance of Arsenic] co-treated with [manganese chloride results in increased abundance of Manganese]] results in decreased expression of DMKN mRNA (PMID 39836092)
- [sodium arsenite results in increased abundance of Arsenic] which results in decreased expression of DMKN mRNA (PMID 39836092)
- [sodium arsenite results in increased abundance of Arsenic] which results in decreased expression of DMPK mRNA (PMID 39836092)
- [sodium arsenite results in increased abundance of Arsenic] which results in increased expression of DMTN mRNA (PMID 39836092)
- [[sodium arsenite results in increased abundance of Arsenic] co-treated with [manganese chloride results in increased abundance of Manganese]] results in decreased expression of DMXL2 mRNA (PMID 39836092)
- [sodium arsenite results in increased abundance of Arsenic] which results in decreased expression of DMXL2 mRNA (PMID 39836092)
- [[sodium arsenite results in increased abundance of Arsenic] co-treated with [manganese chloride results in increased abundance of Manganese]] results in decreased expression of DNA2 mRNA (PMID 39836092)
- [sodium arsenite results in increased abundance of Arsenic] which results in decreased expression of DNA2 mRNA (PMID 39836092)
- [[sodium arsenite results in increased abundance of Arsenic] co-treated with [manganese chloride results in increased abundance of Manganese]] results in decreased expression of DNAAF10 mRNA (PMID 39836092)
- [sodium arsenite affects the acetylation of H3-4 protein] which affects the methylation of DNAAF11 promoter (PMID 18448484)
- [sodium arsenite co-treated with lead acetate] results in increased expression of DNAJA1 protein (PMID 38072110)
- [sodium arsenite co-treated with Tretinoin] results in increased expression of DNAJA1 protein (PMID 39571964)
- sodium arsenite promotes the reaction [H3-3A protein binds to DNAJA1 protein] (PMID 37734572)
- [[sodium arsenite results in increased abundance of Arsenic] co-treated with [manganese chloride results in increased abundance of Manganese]] results in increased expression of DNAJA1 mRNA (PMID 39836092)
- [sodium arsenite results in increased abundance of Arsenic] which results in increased expression of DNAJA1 mRNA (PMID 39836092)
- [[sodium arsenite results in increased abundance of Arsenic] co-treated with [manganese chloride results in increased abundance of Manganese]] results in increased expression of DNAJA2 mRNA (PMID 39836092)
- [sodium arsenite results in increased abundance of Arsenic] which results in increased expression of DNAJA2 mRNA (PMID 39836092)
- [sodium arsenite co-treated with lead acetate] results in increased expression of DNAJB1 protein (PMID 38072110)
- [[sodium arsenite results in increased abundance of Arsenic] co-treated with [manganese chloride results in increased abundance of Manganese]] results in increased expression of DNAJB1 mRNA (PMID 39836092)
- [sodium arsenite results in increased abundance of arsenite] which results in decreased expression of DNAJB1 mRNA (PMID 32076005)
- [[sodium arsenite results in increased abundance of Arsenic] co-treated with [manganese chloride results in increased abundance of Manganese]] results in increased expression of DNAJB11 mRNA (PMID 39836092)
- [sodium arsenite results in increased abundance of Arsenic] which results in increased expression of DNAJB11 mRNA (PMID 39836092)
- [[sodium arsenite results in increased abundance of Arsenic] co-treated with [manganese chloride results in increased abundance of Manganese]] results in increased expression of DNAJB14 mRNA (PMID 39836092)
- [[sodium arsenite results in increased abundance of Arsenic] co-treated with [manganese chloride results in increased abundance of Manganese]] results in decreased expression of DNAJB2 mRNA (PMID 39836092)
- [[sodium arsenite results in increased abundance of Arsenic] co-treated with [manganese chloride results in increased abundance of Manganese]] results in increased expression of DNAJB4 mRNA (PMID 39836092)
- [sodium arsenite results in increased abundance of Arsenic] which results in increased expression of DNAJB4 mRNA (PMID 39836092)
- [sodium arsenite results in increased abundance of arsenite] which results in increased expression of DNAJB4 mRNA (PMID 32076005)
- [[sodium arsenite results in increased abundance of Arsenic] co-treated with [manganese chloride results in increased abundance of Manganese]] results in increased expression of DNAJB9 mRNA (PMID 39836092)
- [sodium arsenite results in increased abundance of Arsenic] which results in decreased expression of DNAJC13 mRNA (PMID 39836092)
- [sodium arsenite results in increased abundance of Arsenic] which results in increased expression of DNAJC18 mRNA (PMID 39836092)
- [sodium arsenite results in increased abundance of Arsenic] which results in increased expression of DNAJC19 mRNA (PMID 39836092)
- sodium arsenite results in decreased expression of and results in increased activity of DNAJC2 protein (PMID 30528433)
- [[sodium arsenite results in increased abundance of Arsenic] co-treated with [manganese chloride results in increased abundance of Manganese]] results in increased expression of DNAJC2 mRNA (PMID 39836092)
- [sodium arsenite results in increased abundance of Arsenic] which results in increased expression of DNAJC2 mRNA (PMID 39836092)
- [sodium arsenite results in increased abundance of Arsenic] which results in increased expression of DNAJC22 mRNA (PMID 39836092)
- [[sodium arsenite results in increased abundance of Arsenic] co-treated with [manganese chloride results in increased abundance of Manganese]] results in increased expression of DNAJC24 mRNA (PMID 39836092)
- [sodium arsenite results in increased abundance of Arsenic] which results in increased expression of DNAJC24 mRNA (PMID 39836092)
- [sodium arsenite results in increased abundance of Arsenic] which results in increased expression of DNAJC25 mRNA (PMID 39836092)
- [sodium arsenite results in increased abundance of Arsenic] which results in increased expression of DNAJC25-GNG10 mRNA (PMID 39836092)
- [sodium arsenite results in increased abundance of Arsenic] which results in increased expression of DNAJC3 mRNA (PMID 39836092)
- [[sodium arsenite results in increased abundance of Arsenic] co-treated with [manganese chloride results in increased abundance of Manganese]] results in decreased expression of DNAJC9 mRNA (PMID 39836092)
- [sodium arsenite results in increased abundance of Arsenic] which results in decreased expression of DNAJC9 mRNA (PMID 39836092)
- [[sodium arsenite results in increased abundance of Arsenic] co-treated with [manganese chloride results in increased abundance of Manganese]] results in increased expression of DNER mRNA (PMID 39836092)
- [sodium arsenite results in increased abundance of Arsenic] which results in increased expression of DNER mRNA (PMID 39836092)
- [[sodium arsenite results in increased abundance of Arsenic] co-treated with [manganese chloride results in increased abundance of Manganese]] results in decreased expression of DNM1 mRNA (PMID 39836092)
- [sodium arsenite results in increased abundance of Arsenic] which results in decreased expression of DNM1 mRNA (PMID 39836092)
- [[sodium arsenite results in increased abundance of Arsenic] co-treated with [manganese chloride results in increased abundance of Manganese]] results in increased expression of DNM1L mRNA (PMID 39836092)
- [sodium arsenite results in increased abundance of Arsenic] which results in increased expression of DNM1L mRNA (PMID 39836092)
- [sodium arsenite co-treated with Tretinoin] results in decreased expression of DNM2 protein (PMID 39571964)
- [[sodium arsenite results in increased abundance of Arsenic] co-treated with [manganese chloride results in increased abundance of Manganese]] results in increased expression of DNM2 mRNA (PMID 39836092)
- [sodium arsenite results in increased abundance of Arsenic] which results in decreased expression of DNMBP mRNA (PMID 39836092)
- Acetylcysteine inhibits the reaction [sodium arsenite results in increased expression of DNMT1 mRNA] (PMID 31150806)
- Acetylcysteine inhibits the reaction [sodium arsenite results in increased expression of DNMT1 protein] (PMID 31150806)
- [Decitabine co-treated with sodium arsenite] results in decreased expression of DNMT1 protein (PMID 35850069)
- Decitabine inhibits the reaction [sodium arsenite results in increased expression of DNMT1 protein] (PMID 32905139)
- Decitabine promotes the reaction [sodium arsenite results in decreased expression of DNMT1 protein] (PMID 26409248)
- epigallocatechin gallate inhibits the reaction [sodium arsenite results in increased expression of DNMT1 mRNA] (PMID 38146662)
- epigallocatechin gallate inhibits the reaction [sodium arsenite results in increased expression of DNMT1 protein] (PMID 38146662)
- [sodium arsenite co-treated with Estradiol] results in decreased expression of DNMT1 mRNA (PMID 22952798)
- [sodium arsenite results in increased abundance of Arsenic] which results in decreased expression of DNMT1 mRNA (PMID 39836092)
- sodium arsenite results in increased activity of and affects the localization of DNMT1 protein (PMID 31170415)
- Decitabine inhibits the reaction [sodium arsenite results in increased expression of DNMT3A protein] (PMID 26409248, 35850069)
- epigallocatechin gallate inhibits the reaction [sodium arsenite affects the expression of DNMT3A mRNA] (PMID 38146662)
- Estradiol inhibits the reaction [sodium arsenite results in decreased expression of DNMT3A mRNA] (PMID 22952798)
- sodium arsenite inhibits the reaction [Estradiol results in decreased expression of DNMT3A mRNA] (PMID 22952798)
- Decitabine inhibits the reaction [sodium arsenite results in increased expression of DNMT3B protein] (PMID 26409248, 35850069)
- monoisoamyl-2,3-dimercaptosuccinate inhibits the reaction [sodium arsenite results in decreased expression of DNMT3B mRNA] (PMID 19615344)
- [sodium arsenite co-treated with Tretinoin] results in decreased expression of DNPH1 protein (PMID 39571964)
- [[sodium arsenite results in increased abundance of Arsenic] co-treated with [manganese chloride results in increased abundance of Manganese]] results in decreased expression of DOCK11 mRNA (PMID 39836092)
- [sodium arsenite results in increased abundance of Arsenic] which results in decreased expression of DOCK11 mRNA (PMID 39836092)
- [sodium arsenite results in increased abundance of Arsenic] which results in decreased expression of DOCK5 mRNA (PMID 39836092)
- sodium arsenite results in increased expression of and affects the splicing of DOK2 mRNA (PMID 25879800)
- [[sodium arsenite results in increased abundance of Arsenic] co-treated with [manganese chloride results in increased abundance of Manganese]] results in decreased expression of DOK7 mRNA (PMID 39836092)
- [sodium arsenite results in increased abundance of Arsenic] which results in decreased expression of DOK7 mRNA (PMID 39836092)
- [[sodium arsenite results in increased abundance of Arsenic] co-treated with [manganese chloride results in increased abundance of Manganese]] results in increased expression of DOLPP1 mRNA (PMID 39836092)
- [sodium arsenite results in increased abundance of Arsenic] which results in decreased expression of DOP1B mRNA (PMID 39836092)
- sodium arsenite results in decreased expression of and affects the splicing of DOT1L mRNA (PMID 25879800)
- [sodium arsenite results in increased abundance of Arsenic] which results in decreased expression of DPF1 mRNA (PMID 39836092)
- [[sodium arsenite results in increased abundance of Arsenic] co-treated with [manganese chloride results in increased abundance of Manganese]] results in increased expression of DPH2 mRNA (PMID 39836092)
- [[sodium arsenite results in increased abundance of Arsenic] co-treated with [manganese chloride results in increased abundance of Manganese]] results in increased expression of DPH5 mRNA (PMID 39836092)
- [[sodium arsenite results in increased abundance of Arsenic] co-treated with [manganese chloride results in increased abundance of Manganese]] results in increased expression of DPH7 mRNA (PMID 39836092)
- [sodium arsenite results in increased abundance of Arsenic] which results in increased expression of DPM1 mRNA (PMID 39836092)
- [[sodium arsenite results in increased abundance of Arsenic] co-treated with [manganese chloride results in increased abundance of Manganese]] results in decreased expression of DPY19L2 mRNA (PMID 39836092)
- [sodium arsenite results in increased abundance of Arsenic] which results in decreased expression of DPYD mRNA (PMID 39836092)
- [[sodium arsenite results in increased abundance of Arsenic] co-treated with [manganese chloride results in increased abundance of Manganese]] results in decreased expression of DPYSL2 mRNA (PMID 39836092)
- [sodium arsenite results in increased abundance of Arsenic] which results in decreased expression of DPYSL2 mRNA (PMID 39836092)
- [sodium arsenite results in increased abundance of Arsenic] which results in decreased expression of DPYSL3 mRNA (PMID 39836092)
- [[sodium arsenite results in increased abundance of Arsenic] co-treated with [manganese chloride results in increased abundance of Manganese]] results in decreased expression of DPYSL5 mRNA (PMID 39836092)
- [sodium arsenite results in increased abundance of Arsenic] which results in decreased expression of DPYSL5 mRNA (PMID 39836092)
- [[sodium arsenite results in increased abundance of Arsenic] co-treated with [manganese chloride results in increased abundance of Manganese]] results in increased expression of DRAP1 mRNA (PMID 39836092)
- [sodium arsenite results in increased abundance of Arsenic] which results in increased expression of DRAP1 mRNA (PMID 39836092)
- sodium arsenite inhibits the reaction [DRG1 protein binds to Ribonucleotides] (PMID 30528433)
- [sodium arsenite results in increased abundance of Arsenic] which results in decreased expression of DROSHA mRNA (PMID 39836092)
- [sodium arsenite results in increased abundance of arsenite] which results in decreased expression of DSC1 mRNA (PMID 32076005)
- U 0126 inhibits the reaction [[sodium arsenite results in increased abundance of arsenite] which results in decreased expression of DSC1 mRNA] (PMID 32076005)
- 2-tert-butyl-9-fluoro-3,6-dihydro-7H-benz(h)imidazo(4,5-f)isoquinoline-7-one promotes the reaction [[sodium arsenite results in increased abundance of arsenite] which results in decreased expression of DSG1 mRNA] (PMID 32076005)
